Thiamine diphosphate biosynthesis in Methanocorpusculum labreanum (strain ATCC 43576 / DSM 4855 / Z)

Class: Cofactor biosynthesis

Member: Phosphomethylpyrimidine synthase, gene thiC (Mlab_1711), UniProt A2SU66, EC 4.1.99.17
  5-amino-1-(5-phospho-beta-D-ribosyl)imidazole + S-adenosyl-L-methionine = 4-amino-2-methyl-5-(phosphooxymethyl)pyrimidine + CO + 5'-deoxyadenosine + formate + L-methionine + 3 H(+) [RHEA:24840]
  Cofactors: [4Fe-4S] cluster
  Function: Catalyzes the synthesis of the hydroxymethylpyrimidine phosphate (HMP-P) moiety of thiamine from aminoimidazole ribotide (AIR) in a radical S-adenosyl-L-methionine (SAM)-dependent reaction.
  Evidence for the pathway: by sequence model

Sub-pathway: 4-methyl-5-(2-phosphoethyl)-thiazole from 5-(2-hydroxyethyl)-4-methylthiazole
Step 1 of 1: Hydroxyethylthiazole kinase, gene thiM (Mlab_1656), UniProt A2SU11, EC 2.7.1.50
  5-(2-hydroxyethyl)-4-methylthiazole + ATP = 4-methyl-5-(2-phosphooxyethyl)-thiazole + ADP + H(+) [RHEA:24212]
  Cofactors: Mg(2+)
  Function: Catalyzes the phosphorylation of the hydroxyl group of 4-methyl-5-beta-hydroxyethylthiazole (THZ).
  Evidence for the pathway: by sequence model
